benzaldehyde
Homo sapiens, Comparative Toxicogenomics Database, MeSH C032175

Benzaldehyde binds to protein:
- ALDH3B1 (PMID 20699116)

Benzaldehyde results in decreased activity of protein:
- CYP2A6 (PMID 32496054)

Interactions in context:
- ALDH2 protein results in increased metabolism of benzaldehyde (PMID 11744614)
- benzaldehyde inhibits the reaction [4-dimethylaminocinnamaldehyde binds to ALDH2 protein] (PMID 10609638)
- [ALDH3A1 protein co-treated with NADP] results in increased oxidation of benzaldehyde (PMID 10856427)
- [ALDH3A1 protein co-treated with NAD] results in increased oxidation of benzaldehyde (PMID 10856427)
- ALDH3A1 protein results in increased oxidation of benzaldehyde (PMID 21349255, 23220590, 25512087)
- Cimetidine inhibits the reaction [ALDH3A1 protein results in increased oxidation of benzaldehyde] (PMID 23220590)
- [benzaldehyde results in decreased activity of CYP2A6 protein] which results in decreased hydroxylation of 3-cyanocoumarin (PMID 32496054)
- [[benzaldehyde results in decreased activity of CYP2A6 protein] which results in decreased hydroxylation of 3-cyanocoumarin] which results in decreased chemical synthesis of 3-cyano-7-hydroxycoumarin (PMID 32496054)
- CYP2A6 protein results in increased chemical synthesis of benzaldehyde (PMID 10616189)
